One subsystem of iAM_Pf480, a genome-scale metabolic model of Plasmodium falciparum 3D7: 1 reaction and 1 gene.
The model file names no subsystems; reactions are grouped by the subsystem or pathway that their identifiers have in BiGG, VMH, KEGG or MetaCyc, so a group may be only a fragment of its pathway.

1. Acetyl-CoA synthase (propionate), EC 6.2.1.17
   ATP + CoA + Propionate (n-C3:0) => AMP + Propanoyl-CoA + Diphosphate  (cytosol)
   Genes: ACAS

Subsystem: Propanoate metabolism